L-methionine biosynthesis via de novo pathway in Pseudomonas syringae pv. syringae (strain B728a)

Class: Amino-acid biosynthesis

Sub-pathway: O-succinyl-L-homoserine from L-homoserine
Step 1 of 1: Homoserine O-succinyltransferase, gene metXS (Psyr_0474), UniProt Q4ZZ78, EC 2.3.1.46
  L-homoserine + succinyl-CoA = O-succinyl-L-homoserine + CoA [RHEA:22008] PMID:28581482
  Regulation: Requires MetW for activity.
  Location: Cytoplasm
  Function: Transfers a succinyl group from succinyl-CoA to L-homoserine, forming succinyl-L-homoserine.
  Evidence for the pathway: by sequence model
